# CMA1
Type: protein
Organism: Homo sapiens
Identifier: P23946
Protein name: Chymase

Targets:
1. CMA1 up-regulates the activity of EDN1 by cleavage at Tyr83. PMID 9257865
2. CMA1 up-regulates the activity of EDN3 by cleavage at Tyr127. PMID 9257865